Organism: Homo sapiens

Regulation collected from pathway and interaction resources:
- GSK3B (Glycogen synthase kinase-3 beta) activates [this gene product] [PhosphoSite, REACH, SIGNOR, Sparser, iPTMnet; PMID 25040932, 32655376, 32804096]
- FES (Tyrosine-protein kinase Fes/Fps) acts on [this gene product] [HPRD, PhosphoPoint, SPIKE; PMID 12093729, 16189514]
- Phosphorylation at Thr516 by GSK3B [PhosphoSite, REACH, SIGNOR, Sparser; PMID 25040932, 32655376, 32804096]
- Binding partners, no direction known: CFAP161 [HuRI, IntAct; PMID 32296183]; DPYS [HINT, HPRD, SPIKE; PMID 10956643, 33961781, 16189514]; DPYSL2 [HINT, HPRD, HuRI, IntAct, KEGG; PMID 33961781, 10956643, 25416956, 29892012, 31515488, 32296183]; DPYSL3 [HINT, HPRD, HuRI; PMID 33961781, 10956643]; DPYSL4 [HINT, HPRD; PMID 10956643, 33961781]; [this gene product] [HINT, HPRD; PMID 10956643, 23373749]; HSPA5 [HPRD, SPIKE; PMID 16169070]

Intercellular roles and location: intracellular

Target: DPYSL5
Identifier: Q9BPU6
Protein name: Dihydropyrimidinase-related protein 5